MAGT1 (Homo sapiens): relations recorded in HumanCyc
The pairs below are inferred automatically from reactions and complexes. Any citations are for those, not for the pair itself.

MAGT1 controls transport of the chemical magnesium(2+) [PMID 15804357, 16984228, 17166836, 19717468].